Organism: Saccharomyces cerevisiae S288C
Assembly: Heterodimer

Components:
MATALPHA2 (Mating-type protein ALPHA2, UniProt P0CY08), 1 copy
HMRA1 (Silenced mating-type protein A1, UniProt P0CY11), 1 copy

Comment: The reference sequence for yeast is from strain S288c, which is a MAT alpha haploid. This means it does not have an active MATA1 protein. The sequence found in UniProtKB for A1 is from other (MAT a) strains, therefore stored under the mnemonic YEASX, and not YEAST.
Evidence: biological system reconstruction evidence based on inference from background scientific knowledge used in manual assertion (ECO:0005547)

Complex: Mating-type MATalpha2-MATa1 complex
Complex Portal accession: CPX-684

Transcriptional repressor with a role in determining the three cell types of Saccharomyces cerevisiae: the a and alpha haploid cells and the a/alpha diploid cell type. Binds to a 21-base pair DNA sequence, the haploid-specific gene (hsg) operator, to repress transcription of haploid-specific genes and of MATALPHA1 (P0CY06).

Properties: Both MATA1 and MATALPHA2 contain C-terminal homeodomains each of which comprises of three alpha-helices connected by short peptides. The third homeodomain makes specific contacts with nucleotides in the major groove of the DNA duplex, thus determining DNA binding specificity. The MATA1 and MATALPHA2 homeodomains bind in a head-to-tail orientation, with heterodimer contacts mediated by a 16-residue tail located carboxyl-terminal to the MATALPHA2 homeodomain. This tail becomes ordered in the presence of MATA1, part of it forming a short amphipathic helix that packs against the MATA1 homeodomain between helices 1 and 2. A pronounced 60 degree bend is induced in the DNA.

Gene Ontology: regulation of mating-type specific transcription, DNA-templated (GO:0007532); DNA binding, bending (GO:0008301); transcriptional repressor activity, RNA polymerase II transcription regulatory region sequence-specific binding (GO:0001227); RNA polymerase II transcription repressor complex (GO:0090571); sequence-specific double-stranded DNA binding (GO:1990837)